PTS deficiency in tetrahydrobiopterin biosynthesis
KEGG network element N00703, Homo sapiens
Type: Variant

## Definition
GTP -- GCH1 >> PTS*

## Steps
1. GTP is processed by GCH1.
2. The mutant PTS* fails to act on the product of GCH1.

## Variants
* 5805v1 (PTS*)  PTS deficiency

## Metabolites
* GTP (C00044)

## Genes
* GCH1; GTP cyclohydrolase 1 (GeneID 2643)
* PTS; 6-pyruvoyltetrahydropterin synthase (GeneID 5805)

## Network maps
* Phenylalanine and tyrosine metabolism (nt06016)

## Diseases
* Phenylketonuria (H00167)

## References
* Thony B et al. Hyperphenylalaninemia due to defects in tetrahydrobiopterin metabolism: molecular characterization of mutations in 6-pyruvoyl-tetrahydropterin synthase. Am J Hum Genet 54:782-92 (1994) PMID:8178819
